Automatic matches of the figure's words to Homo sapiens gene names (unchecked): ACO2

Caption: Depiction of the labeling of metabolites resulting from labeled xylose. Shown is the stable isotope introduction into the central carbon metabolism of P. putida KT2440. Orange lines indicate the Dahms pathway, green lines indicate the Weimberg pathway, and dashed lines indicate several enzymatic steps. Orange dots indicate the labeling resulting from the Dahms pathway and green dots indicate the labeling resulting from the Weimberg pathway.
Paper: Comparison of Three Xylose Pathways in Pseudomonas putida KT2440 for the Synthesis of Valuable Products. Isabel Bator, et al. Front Bioeng Biotechnol. 2019;7:480. PMC6978631, F4
Pathway figure: Depiction of the labeling of metabolites resulting from labeled xylose
